PIM1 (SGD:S000000118)
Organism: Saccharomyces cerevisiae S288C
Type: Gene Ontology causal activity model

Annotated activities:
- PIM1 has ATP-dependent peptidase activity [mutant phenotype: PMID 8276800]
- PIM1 acts in chaperone-mediated protein complex assembly [genetic interaction: PMID 8810243]
- PIM1 acts in regulation of mitochondrial DNA metabolic process [mutant phenotype: PMID 31532710]
- PIM1 acts in mitochondrial protein quality control [genetic interaction, mutant phenotype: PMID 16336126, PMID 7957078]
Other statements:
- PIM1 (located in mitochondrial matrix) [mutant phenotype: PMID 8146662]
- PIM1 (located in mitochondrion) [high throughput direct assay: PMID 24769239]